ugonin L
Mus musculus, Comparative Toxicogenomics Database, MeSH C000730074

Interactions in context:
- ugonin L inhibits the reaction [RANK Ligand results in increased expression of ACP5 mRNA] (PMID 37651802)
- ugonin L inhibits the reaction [RANK Ligand results in increased expression of ATP6V1A mRNA] (PMID 37651802)
- [ugonin L co-treated with RANK Ligand] results in increased expression of BAK1 mRNA (PMID 37651802)
- [ugonin L co-treated with RANK Ligand] results in increased expression of BAX mRNA (PMID 37651802)
- [ugonin L co-treated with RANK Ligand] results in increased cleavage of CASP3 protein (PMID 37651802)
- [ugonin L co-treated with RANK Ligand] results in increased expression of CASP3 mRNA (PMID 37651802)
- ugonin L inhibits the reaction [RANK Ligand results in increased phosphorylation of CHUK protein] (PMID 37651802)
- ugonin L inhibits the reaction [RANK Ligand results in increased expression of CTSK mRNA] (PMID 37651802)
- [ugonin L co-treated with RANK Ligand] results in increased expression of CYC mRNA (PMID 37651802)
- ugonin L inhibits the reaction [RANK Ligand results in increased phosphorylation of MAPK1 protein] (PMID 37651802)
- ugonin L inhibits the reaction [RANK Ligand results in increased phosphorylation of MAPK8 protein] (PMID 37651802)
- ugonin L inhibits the reaction [RANK Ligand results in increased expression of MMP9 mRNA] (PMID 37651802)
- ugonin L inhibits the reaction [RANK Ligand results in increased expression of NFATC1 mRNA] (PMID 37651802)
- ugonin L inhibits the reaction [RANK Ligand results in increased phosphorylation of NFKBIA protein] (PMID 37651802)
- ugonin L inhibits the reaction [RANK Ligand results in increased expression of RELA protein] (PMID 37651802)
- ugonin L inhibits the reaction [RANK Ligand results in increased phosphorylation of RELA protein] (PMID 37651802)

Effects on cell and tissue processes:
- ugonin L inhibits the reaction [RANK Ligand results in increased negative regulation of apoptotic process], in RAW 264.7 Cells (PMID 37651802)
- ugonin L inhibits the reaction [RANK Ligand results in increased positive regulation of bone resorption], in RAW 264.7 Cells (PMID 37651802)
- ugonin L inhibits the reaction [RANK Ligand results in increased positive regulation of osteoclast differentiation], in RAW 264.7 Cells (PMID 37651802)
- ugonin L inhibits the reaction [RANK Ligand results in increased positive regulation of osteoclast proliferation], in RAW 264.7 Cells (PMID 37651802)
